Target: C9orf78
Organism: Homo sapiens
Identifier: Q9NZ63
Protein name: Splicing factor C9orf78

Regulation collected from pathway and interaction resources:
1. hsa-miR-373-3p targets the mRNA of C9orf78 [miRecords; PMID 15685193]
2. Binding partners, no direction known: SUPT5H [HPRD, SPIKE; PMID 16169070, 17145710]

Intercellular roles and location: intracellular